NADP+ + D-Sorbitol = NADPH + D-Glucose ( Fructose and Mannose metabolism )

Organism: Homo sapiens
Source: INOH (Pathway Commons 12) MI0035698

Steps:

1. Oxidation/reduction
Inputs: NADP+ + D-Sorbitol
Outputs: D-Glucose + NADPH
Reversible.
Compartment: cell
Catalyst: AKR1B1
Where:
  D-Sorbitol = D-glucitol
  D-Glucose = D-glucopyranose
Follows, from another pathway: NAD+ + D-Sorbitol = NADH + D-Fructose ( Fructose and Mannose metabolism )

Genes (1): AKR1B1